Organism: Mus musculus

Receptors in cell-cell communication lists:
1. Slc43a2 (Large neutral amino acids transporter small subunit 4): listed by MEBOCOST; metabolite transporter
2. Slc7a11 (Cystine/glutamate transporter): listed by MEBOCOST; metabolite transporter; PMID 33000412

Ligand: L-Cysteine